NCALD (Homo sapiens): relations recorded in Comparative Toxicogenomics Database
Pathway Commons computed the links between genes from records about chemicals. Many just mean that two genes share a chemical or a treatment in the cited papers.

NCALD has its expression controlled by FGF2 [PMID 37664457]; NOG [PMID 27188386]; PPARA [PMID 19710929].
NCALD is affected by 17beta-estradiol [PMID 31614463]; 2-methylcholine [PMID 21179406]; Aflatoxin B2 alpha [PMID 30157460]; CGP 52608 [PMID 28238834]; N(alpha)-methyl-L-tryptophan [PMID 31054353]; S-(1,2-dichlorovinyl)-L-cysteine [PMID 35811015]; acrylamide [PMID 32763439]; aflatoxin B1 [PMID 20106945, 30157460]; all-trans-retinoic acid [PMID 20488242, 21934132]; asbestos [PMID 21563230]; atrazine [PMID 22378314]; belinostat [PMID 26272509, 27188386]; benzo[a]pyrene [PMID 27901495, 30157460]; benzo[e]pyrene [PMID 30157460]; bis(2-ethylhexyl) phthalate [PMID 31163220]; bisphenol A [PMID 20170705]; cyclosporin A [PMID 20106945, 27989131]; cytarabine [PMID 21198554]; dorsomorphin [PMID 27188386]; entinostat [PMID 26272509, 27188386]; hydroquinone O-beta-D-glucopyranoside [PMID 17103032]; ivermectin [PMID 32959892]; kojic acid [PMID 16595896]; lipopolysaccharide [PMID 35811015]; mercury dibromide [PMID 26272509, 27188386].
NCALD is affected by methapyrilene [PMID 30157460]; methyl methanesulfonate [PMID 23649840]; methylmercury chloride [PMID 23179753, 26272509, 27188386, 28001369]; nickel atom [PMID 24768652, 25583101]; p-chloromercuribenzoic acid [PMID 26272509, 27188386]; panobinostat [PMID 26272509, 27188386]; paracetamol [PMID 29067470, 30723492]; phenylmercury acetate [PMID 26272509, 27188386]; pirinixic acid [PMID 19710929]; silicon dioxide [PMID 25895662]; sunitinib [PMID 31533062]; thapsigargin [PMID 22378314]; trichostatin A [PMID 15901671, 24935251, 26272509, 27188386]; tunicamycin [PMID 22378314]; valproic acid [PMID 15901671, 17292431, 23179753, 25979313, 26272509, 27188386 and 1 more]; vorinostat [PMID 26272509].
NCALD is in a complex with RORA.